Pathway: lipopolysaccharide biosynthesis
Organism: Bartonella tribocorum (strain DSM 28219 / CCUG 45778 / CIP 105476 / IBS 506)

Class: Bacterial outer membrane biogenesis

Member: 2-dehydro-3-deoxyphosphooctonate aldolase, gene kdsA (BT_0855), UniProt A9IS46, EC 2.5.1.55
  D-arabinose 5-phosphate + phosphoenolpyruvate + H2O = 3-deoxy-alpha-D-manno-2-octulosonate-8-phosphate + phosphate [RHEA:14053]
  Location: Cytoplasm
  Evidence for the pathway: by sequence model
Member: 3-deoxy-manno-octulosonate cytidylyltransferase, gene kdsB (BT_0262), UniProt A9IMZ3, EC 2.7.7.38
  3-deoxy-alpha-D-manno-oct-2-ulosonate + CTP = CMP-3-deoxy-beta-D-manno-octulosonate + diphosphate [RHEA:23448]
  Location: Cytoplasm
  Evidence for the pathway: by sequence model
